Automatic matches of the figure's words to Homo sapiens gene names (unchecked): ICOS, CD86, CD40, CIITA, BCL6, BTK, BCR

Caption: B-cell activation and differentiation. Plasma cells are the main executors of B-cell regulation by the IL-21signal pathway. STAT3 is the dominant member of the STAT family in this respect. Transcription Blimp-1 has a positive role and BCL-6 a negative role in plasma cell maturation. Additionally, CD40L, ICOS, CD86, and BAFF can promote B-cell differentiation to plasma cells, while MHC, CIITA, Pax5, and c-myc are switched off during B-cell differentiation to plasma cells or memory B-cells, and XBP-1 is induced. The transcription factor BCL-6 activates BTB, which is required for cell survival and proliferation, while RD2 prevents terminal differentiation of B-cells.
Paper: The Biological Effects of IL-21 Signaling on B-Cell-Mediated Responses in Organ Transplantation. Yongkang Wu, et al. Front Immunol. 2016;7:319. PMC4994014, Figure 2
Pathway figure: B-cell activation and differentiation
